Organism: Clostridium botulinum (strain Kyoto / Type A2)

Sub-pathway: CTP from cytidine
Step 1 of 3: Uridine kinase, gene udk (CLM_2861), UniProt C1FSX6, EC 2.7.1.48
  uridine + ATP = UMP + ADP + H(+) [RHEA:16825]
  cytidine + ATP = CMP + ADP + H(+) [RHEA:24674]
  Location: Cytoplasm
  Evidence for the pathway: by sequence model

Pathway: CTP biosynthesis via salvage pathway (pyrimidine metabolism) in Clostridium botulinum (strain Kyoto / Type A2).
